Reaction: UDP + Cyanidin 3-O-sophoroside = UDP-alpha-D-glucose + cyanidin 3-O-beta-D-glucoside + H(+)
Mass and charge balanced.
Compounds:
- UDP (MNXM1102128; chebi:58223), C9H11N2O12P2, charge -3, SMILES O=C1C=CN([C@@H]2O[C@H](COP(=O)([O-])OP(=O)([O-])[O-])[C@@H](O)[C@H]2O)C(=O)N1
- Cyanidin 3-O-sophoroside (MNXM1368921; chebi:80438), C27H31O16, charge 1, SMILES OC[C@H]1O[C@@H](O[C@H]2[C@H](OC3=CC4=C(O)C=C(O)C=C4[O+]=C3C3=CC(O)=C(O)C=C3)O[C@H](CO)[C@@H](O)[C@@H]2O)[C@H](O)[C@@H](O)[C@@H]1O
- UDP-alpha-D-glucose (MNXM1364019; chebi:58885), C15H22N2O17P2, charge -2, SMILES O=C1C=CN([C@@H]2O[C@H](COP(=O)([O-])OP(=O)([O-])O[C@H]3O[C@H](CO)[C@@H](O)[C@H](O)[C@H]3O)[C@@H](O)[C@H]2O)C(=O)N1
- cyanidin 3-O-beta-D-glucoside (MNXM1371015; chebi:77857), C21H19O11, charge -1, SMILES [O-]C1=CC2=[O+]C(C3=CC(O)=C(O)C=C3)=C(O[C@@H]3O[C@H](CO)[C@@H](O)[C@H](O)[C@H]3O)C=C2C([O-])=C1
- H(+) (MNXM1; mnx:PROTON), H, charge 1, SMILES [H+]

The same reaction in each source database:
- KEGG: Cyanidin 3-O-glucoside + UDP-glucose <=> Cyanidin 3-O-sophoroside + UDP
- MetaCyc: UDP-alpha-D-glucose + cyanidin-3-O-beta-D-glucoside => cyanidin 3-O-sophoroside + UDP

Names: UDP-alpha-D-glucose:cyanidin 3-O-glucoside 2''-O-glucosyltransferase; anthocyanidin 3-O-glucoside 2''-O-glucosyltransferase
EC numbers: 2.4.1; 2.4.1.297 (anthocyanidin 3-O-glucoside 2''-O-glucosyltransferase)
Source identifiers: KEGG R07878, MetaCyc RXN-8176
MetaNetX MNXR198245
